MNXR194829: reaction in the MetaNetX namespace

Reaction: adenosine 3',5'-bisphosphate (MNXM1103458) + 24-Epiteasterone-22-O-sulfate (MNXM1137224) = 3'-phosphoadenylyl sulfate (MNXM1104555) + 24-Epiteasterone (MNXM1133024)
Not balanced or not checked.
Compounds:
- adenosine 3',5'-bisphosphate (MNXM1103458; chebi:58343), C10H11N5O10P2, charge -4, SMILES NC1=NC=NC2=C1N=CN2[C@@H]1O[C@H](COP(=O)([O-])[O-])[C@@H](OP(=O)([O-])[O-])[C@H]1O
- 24-Epiteasterone-22-O-sulfate (MNXM1137224; sabiorkM:31484)
- 3'-phosphoadenylyl sulfate (MNXM1104555; chebi:58339), C10H11N5O13P2S, charge -4, SMILES NC1=NC=NC2=C1N=CN2[C@@H]1O[C@H](COP(=O)([O-])OS(=O)(=O)[O-])[C@@H](OP(=O)([O-])[O-])[C@H]1O
- 24-Epiteasterone (MNXM1133024; sabiorkM:31485), C28H48O4, charge 0, SMILES CC(C)[C@@H](C)[C@@H](O)[C@H](O)[C@@H](C)[C@H]1CC[C@H]2[C@@H]3CC(=O)[C@H]4C[C@@H](O)CC[C@]4(C)[C@H]3CC[C@]12C
EC numbers: 2.8.2

The same reaction in each source database:
- SABIO-RK 15369: 3'-Phosphoadenylyl sulfate + 24-Epiteasterone = Adenosine 3',5'-bisphosphate + 24-Epiteasterone-22-O-sulfate
